# Glembatumumab vedotin (USAN)
KEGG drug D09912

[Properties]
- Formula: C6466H9900N1712O2012S46. (C68H105N11O15)n
- Type: Antibody-drug conjugate

[Efficacy]
- Antineoplastic, Tubulin polymerization inhibitor, Anti-transmembrane glycoprotein NMB antibody

[Targets]
- GPNMB
- TUBB

[Classification]
- Target-based classification of drugs > Not elsewhere classified > Cellular process > Membrane trafficking > GPNMB
- Target-based classification of drugs > Not elsewhere classified > Cellular process > Cytoskeleton > TUBB

[Comment]
- See Vedotin

[Cross-references]
- CAS: 1182215-65-1
- PubChem: 124490619
